Transport systems of one family in the Transporter Classification Database (α-Type Channels).

Alpha1 protein of 88 aas and 1 TMS
Example: α1 protein of Bovine ephemeral fever virus (BEFV)
Substrates: molecule
Protein: alpha (Q65475) - Protein alpha-1 - Bovine ephemeral fever virus (strain BB7721) (BEFV) - 1 TMS - Membrane / Single-pass membrane protein

Alpha1 protein of 105 aas and 1 TMS
Example: α1 protein of Kimberley virus
Substrates: molecule
Protein: J9UF49 - Alpha1 protein - Kimberley virus - 1 TMS

Alpha1 homologue of 85 aas and 1 TMS
Example: α1 protein of Iriri virus
Substrates: molecule
Protein: AJR28380 - AJR28380.1 hypothetical protein - Iriri virus - 1 TMS

Substrates: molecule

Alpha1 protein of 91 aas and 1 TMS
Example: α1 protein homologue of Curionopolis virus
Substrates: molecule
Protein: AJR28370 - AJR28370.1 hypothetical protein - Curionopolis virus - 1 TMS

Substrates: molecule

Alpha1 homologue of 88 aas and 1 TMS
Example: α1 protein of Berrimah virus
Substrates: molecule
Protein: I3NUX9 - Alpha 1 protein - Berrimah virus - 1 TMS

Substrates: molecule

Alpha1 homologue of 103 aas and 1 TMS.
Example: α1 protein of Kamese virus
Protein: AJR28334 - AJR28334.1 hypothetical protein - Kamese virus - 1 TMS

Putative viroporin of 120 aas and 1 or 2 TMSs
Example: Putative viroporin of Flanders virus
Protein: AJR28431 - AJR28431.1 hypothetical protein - Flanders hapavirus - 1 TMS

Alpha1 protein homologue of 105 aas and 1 TMS
Example: α1 protein homologue of Gray Lodge virus
Protein: AJR28579 - AJR28579.1 hypothetical protein - Gray Lodge virus - 1 TMS

Uncharacterized protein, U3, of 109 aas and 1 TMS.
Example: U3 of Tibrogargan virus (TIBV)
Protein: U3 (D8V077) - Protein U3 - Tibrogargan virus (strain CS132) (TIBV) - 2 TMS

Uncharacterized protein of 120 aas and 1 or 2 TMSs
Example: UP of Hart Park virus
Protein: YP_009361958.1 - hypothetical protein - Hart Park virus - 2 TMS

The entry described above is The Ephemerovirus Viroporin (EVVP) Family (TC 1.A.95).